Reaction: 2,5-Dinitrophenyl-beta-D-xylopyranoside + H2O = 2,5-dinitrophenol + aldehydo-D-xylose
Not balanced or not checked.
Compounds:
- 2,5-Dinitrophenyl-beta-D-xylopyranoside (MNXM164088; sabiorkM:21018)
- H2O (WATER; mnx:WATER), H2O, charge 0, SMILES [H]O[H]
- 2,5-dinitrophenol (MNXM34577; chebi:40810), C6H4N2O5, charge 0, SMILES O=[N+]([O-])C1=CC(O)=C([N+](=O)[O-])C=C1
- aldehydo-D-xylose (MNXM734573; chebi:15936), C5H10O5, charge 0, SMILES O=C[C@H](O)[C@@H](O)[C@H](O)CO

The same reaction in each source database:
- SABIO-RK: H2O + 2,5-Dinitrophenyl-beta-D-xylopyranoside = D-Xylose + 2,5-Dinitrophenol

Names: xylan 1,4-beta-xylosidase
EC numbers: 3.2.1.37 (xylan 1,4-beta-xylosidase)
Source identifiers: SABIO-RK 7717
MetaNetX MNXR133429
